NuvaRing
Homo sapiens, Comparative Toxicogenomics Database, MeSH C516519

NuvaRing results in increased expression of protein:
- F7, PLG (PMID 15157790)

NuvaRing results in decreased expression of protein:
- PLAT, SERPINE1 (PMID 15157790)
